Organism: Mus musculus
Source: CORUM 5.0

Subunits:
1. E2f1
2. Sertad1
3. Tfdp1

Complex: Trip(Br1)-Dp1-E2F1 complex